# Fe/S biogenesis protein NfuA (nfuA, b3414, UniProt P63020)

Organism: Escherichia coli K-12 MG1655
General function: response to oxidative stress
Specific function: Involved in iron-sulfur cluster biogenesis under severe conditions such as iron starvation or oxidative stress. Binds a 4Fe-4S cluster, can transfer this cluster to apoproteins, and thereby intervenes in the maturation of Fe/S proteins. Could also act as a scaffold/chaperone for damaged Fe/S proteins. Required for E.coli to sustain oxidative stress and iron starvation. Also necessary for the use of extracellular DNA as the sole source of carbon and energy.

## Gene Ontology
Function: 4 iron, 4 sulfur cluster binding; carbon utilization; cellular response to iron ion starvation; iron ion binding; iron-sulfur cluster assembly; protein maturation by iron-sulfur cluster transfer; response to oxidative stress